Relations of Homo sapiens SF3B6 in Comparative Toxicogenomics Database, through Pathway Commons
Pathway Commons computed the links between genes from records about chemicals. Many just mean that two genes share a chemical or a treatment in the cited papers.

SF3B6 has its expression controlled by NAT10 [PMID 35877022]; NOG [PMID 27188386].
SF3B6 has its state changed by AQP7 [PMID 11972053, 32406909]; AQP9 [PMID 11972053, 19341753, 32406909]; AS3MT [PMID 28537708, 32406909]; CTSL [PMID 23968587, 32406909]; GSTO1 [PMID 16930657, 32406909]; OGA; PNP [PMID 12928150, 19248796, 32406909]; SLCO1B1 [PMID 16479312, 32406909].
SF3B6 is affected by CGP 52608 [PMID 28238834]; Lactic Acid [PMID 30851411]; Nicotine [PMID 16949557]; all-trans-retinoic acid [PMID 33167477]; arsenite(3-) [PMID 32406909]; benzo[a]pyrene [PMID 27901495]; bisphenol A [PMID 29275510, 33221593]; chloropicrin [PMID 26352163]; dicrotophos [PMID 28302478]; dorsomorphin [PMID 27188386]; doxorubicin [PMID 29803840]; enzyme inhibitor [PMID 23301498]; ethyl methanesulfonate [PMID 23649840]; formaldehyde [PMID 23649840]; hydralazine [PMID 17183730]; ivermectin [PMID 32959892]; methyl methanesulfonate [PMID 23649840, 26011545]; perfluorooctane-1-sulfonic acid [PMID 27153767]; ribonucleotide; sunitinib [PMID 31533062]; valproic acid [PMID 17183730, 26272509, 27188386].
SF3B6 is in a complex with G3BP1; RORA.